Reaction catalysed:
- ecdysone + O2 = 3-dehydroecdysone + H2O2
Rhea reactions: ecdysone + O2 = 3-dehydroecdysone + H2O2 (RHEA:11796)
Cofactors recorded on its proteins: FAD (3)

Swiss-Prot proteins (3 in 3 organisms):
- Bombyx mori (Silk moth): EO (H6AGY0)
- Drosophila melanogaster (Fruit fly): Eo (Q9VY01)
- Spodoptera littoralis (Egyptian cotton leafworm): Q95NZ0

This is EC 1.1.3.16, ecdysone oxidase.
Class: Oxidoreductases (EC 1.-.-.-) > Acting on the CH-OH group of donors (EC 1.1.-.-) > With oxygen as acceptor (EC 1.1.3.-)
Comments:
- 2,6-dichloroindophenol can act as acceptor.
